Acetaldehyde (cpd00071) in ModelSEED biochemistry

formula C2H4O, charge 0, mass 44.0; SMILES CC=O; InChIKey IKHGUXGNUITLKF-UHFFFAOYSA-N

Synonyms: AALD; Acetaldehyd; Azetaldehyd; Ethanal; acetaldehydes; acetic aldehyde; aldehyde; ethanal

KEGG C00084; MetaCyc ACETALD; ChEBI 15343; BiGG acald

Formed in:
- Pyruvate + H+ => CO2 + Acetaldehyde (rxn00168, EC 4.1.1.1)
- NADP + Ethanol <=> NADPH + H+ + Acetaldehyde (rxn00536, EC 1.1.1.2, 1.1.1.71)
- H2O + Phosphonoacetaldehyde => Phosphate + H+ + Acetaldehyde (rxn00537, EC 3.11.1.1)
- H2O + Phosphoethanolamine => Phosphate + NH3 + Acetaldehyde (rxn00538, EC 4.2.3.2)
- Aminoethanol => NH3 + Acetaldehyde (rxn00539, EC 4.3.1.7)
- L-Threonine <=> Glycine + Acetaldehyde (rxn00541, EC 4.1.2.5)
- L-Lactate <=> Formate + Acetaldehyde (rxn00542, EC 4.1.2.36)
- NAD + Ethanol <=> NADH + H+ + Acetaldehyde (rxn00543, EC 1.1.1.1, 1.1.1.71)
- deoxyribose-5-phosphate <=> Acetaldehyde + Glyceraldehyde3-phosphate (rxn00784, EC 4.1.2.4)
- 17alpha-Hydroxyprogesterone <=> Acetaldehyde + Androstenedione (rxn01341, EC 4.1.2.30)
- ribose-5-phosphate + ACTN <=> Acetaldehyde + 1-Deoxy-D-altro-heptulose 7-phosphate (rxn01687, EC 2.2.1.4)
- (24R,28R)-Fucosterol epoxide <=> Acetaldehyde + Desmosterol (rxn02643, EC 4.1.2.33)
- Pyrroloquinoline-quinone + Ethanol <=> Acetaldehyde + PQQH2 (rxn03517, EC 1.1.2.8)
- Trolamine <=> Acetaldehyde + Diethanolamine (rxn03683, EC 4.3.3.-)
- O2 + 2 Atrazine => 2 Acetaldehyde + 2 Deethylatrazine (rxn03851, EC 1.14.15.-)
- O2 + 2 Deisopropylatrazine => 2 Acetaldehyde + 2 Deisopropyldeethylatrazine (rxn03853, EC 1.14.15.-)
- H2O + S-Adenosyl-L-methionine + Cobalt-precorrin 5 <=> S-Adenosyl-homocysteine + 2 H+ + Acetaldehyde + Cobalt-precorrin 6 (rxn04049, EC 2.1.1.-)
- L-Allothreonine <=> Glycine + Acetaldehyde (rxn04142, EC 4.1.2.48, 4.1.2.49)
- H+ + 3-Oxopropanoate => CO2 + Acetaldehyde (rxn04782, EC 4.1.1.-)
- L-Threonine + Fluoroacetaldehyde <=> Acetaldehyde + 4-Fluoro-L-threonine (rxn05014, EC 2.2.1.8)
- H2O + Cobalt-precorrin 5 <=> Acetaldehyde + Cobalt-precorrin 5B (rxn07586, EC 3.7.1.12)
- Acetaldehyde [inside] <=> Acetaldehyde [outside] (rxn08032)
- O2 + FMNH2 + ethanesulfonate => H2O + FMN + Acetaldehyde + Sulfite (rxn08469)
- NAD + CoA + ACTN <=> NADH + Acetyl-CoA + H+ + Acetaldehyde (rxn09953, EC 2.3.1.190)
- D-Threonine <=> Glycine + Acetaldehyde (rxn11729, EC 4.1.2.42)
- D-Allothreonine <=> Glycine + Acetaldehyde (rxn11730, EC 4.1.2.42)
- 17alpha-Hydroxypregnenolone <=> Acetaldehyde + DHA (rxn12159, EC 4.1.2.30)
- Ethanol + Q <=> Acetaldehyde + Ubiquinol-8 (rxn13804)
- O2 + H+ + FMNH2 + Ethylnitronate => H2O + FMN + Acetaldehyde + Nitrite (rxn14250, EC 1.13.12.16)
- (R)-Acetoin + alpha-D-Ribose 5-phosphate <=> Acetaldehyde + 1-Deoxy-D-altro-heptulose 7-phosphate (rxn15320, EC 2.2.1.4)
- Ethanol + 2 Cytochrome cL <=> Acetaldehyde + 2 Reduced cytochrome cL (rxn15989, EC 1.1.2.7)
- Chloroethane => Acetaldehyde (rxn16018, EC 1.13.12.-)
- Ethanol + Q <=> Acetaldehyde + QH2 (rxn16323, EC 1.1.5.5)
- NAD + CoA + (R)-Acetoin <=> NADH + Acetyl-CoA + H+ + Acetaldehyde (rxn16365, EC 2.3.1.190)
- Ethanol + N,N-Dimethyl-4-nitrosoaniline <=> Acetaldehyde + 4-(Hydroxylamino)-N,N-dimethylaniline (rxn16396, EC 1.1.99.36)
- H2O + 7,8-Dihydroneopterin 3'-triphosphate <=> H+ + Acetaldehyde + Triphosphate + 6-Carboxy-5,6,7,8-tetrahydropterin (rxn16806, EC 4.1.2.50)
- O2 + Ethylnitronate <=> Acetaldehyde + Nitrite + Unspecified-Degradation-Products (rxn17393, EC 1.13.12.16)
- DEOXY-RIBOSE-5P <=> Acetaldehyde + Glyceraldehyde3-phosphate (rxn19461, EC 4.1.2.4)
- O2 + 2 H+ + Atrazine => H2O + Acetaldehyde + Deethylatrazine (rxn20725)
- Ethanol + Ubiquinones <=> Acetaldehyde + Ubiquinols (rxn21330, EC 1.1.5.5)
- H2O + Geranial <=> Acetaldehyde + Sulcatone (rxn22280)
- H2O + Neral <=> Acetaldehyde + Sulcatone (rxn22281)
- Ethanol + Cytochromes-C-Oxidized <=> 2 H+ + Acetaldehyde + Cytochromes-C-Reduced (rxn22945)
- 2 H2O + methylthioacryloyl-CoA => CoA + CO2 + Acetaldehyde + MTTL (rxn23011, EC 3.1.2.-, 4.2.1.155)
- O2 + 2 H+ + Simazine => H2O + Acetaldehyde + Deisopropylatrazine (rxn25241)
- O2 + 2-Oxoglutarate + 1-ethyladenine => CO2 + Succinate + H+ + Acetaldehyde + Adenine (rxn26487, EC 1.14.11.33)
- H2O2 + Ethanol => 2 H2O + Acetaldehyde (rxn26776, EC 1.11.1.6)
- NADPH + O2 + H+ + Ethanol => 2 H2O + NADP + Acetaldehyde (rxn26848)
- 2 NADPH + O2 + 2 H+ + 17alpha-Hydroxypregnenolone => 2 H2O + 2 NADP + Acetaldehyde + DHA (rxn26972, EC 4.1.2.30)
- ALLO-THR <=> Glycine + Acetaldehyde (rxn28676, EC 4.1.2.-, 4.1.2.5)
- Ethanol + PQQ (Pyrroloquinoline-quinone) oxidized form <=> 2 H+ + Acetaldehyde + PQQ (pyrroloquinoline-quinone) reduced form (rxn34195)
- Ethanol + Ubiquinone-8 => Acetaldehyde + Ubiquinol-8 (rxn37034, EC 1.1.5.5)
- Ethanol + Ubiquinone-9 => Acetaldehyde + ubiquinol(9) (rxn37035, EC 1.1.5.5)
- Ethanol + Ubidecarenone => Acetaldehyde + ubiquinol(10) (rxn37036, EC 1.1.5.5)
- 5-deoxy-D-ribulose 1-phosphate <=> 2 H+ + Acetaldehyde + Glycerone-phosphate (rxn39252)
- 2 Cytochrome c3+ + Ethanol <=> Acetaldehyde + 2 Cytochrome c2+ (rxn39492)
- H2O + Cobalt-precorrin 5A <=> Acetaldehyde + Cobalt-precorrin 5B (rxn39858, EC 3.7.1.12)
- O2 + AH2 + Chloroethane <=> H2O + Acetaldehyde + Cl- + A (rxn39931)
- H+ + diethylamine N-oxide => Acetaldehyde + Ethylamine (rxn41100)
- NADPH + O2 + H+ + Ethylamine => H2O + NADP + NH3 + Acetaldehyde (rxn42123)
- O2 + Atrazine + Donor-H2 <=> H2O + Acetaldehyde + Deethylatrazine + Acceptor (rxn42386)
- O2 + Ethanol + Reduced flavin <=> 2 H2O + H+ + Acetaldehyde + Flavin (rxn43114)
- H+ + N,N-diethylethanamine oxide => Acetaldehyde + diethylamine (rxn43384)
- Ethanol + Acceptor <=> Acetaldehyde + Donor-H2 (rxn43639, EC 1.1.99.36)
- O2 + Simazine + Donor-H2 <=> H2O + Acetaldehyde + Deisopropylatrazine + Acceptor (rxn43911)
- H2O + 2-sulfinoacetaldehyde <=> Acetaldehyde + Sulfite (rxn44232)
- Ethanol + 2 Cytochromes-C-Oxidized <=> 2 H+ + Acetaldehyde + 2 Cytochromes-C-Reduced (rxn47144)
- O2 + 2-Oxoglutarate + an-iNisup1sup-ethyladenine-in-DNA <=> CO2 + Succinate + H+ + Acetaldehyde + DNA-Adenines (rxn47584)
- O2 + Phenacetin + Reduced flavin <=> H2O + H+ + Acetaldehyde + Acetaminophen + Flavin (rxn47801)
- 1,1-ethanediol => H2O + Acetaldehyde (rxn48347)
- H2O + Cobalt-precorrin 5A <=> H+ + Acetaldehyde + Co-precorrin-5B (rxn49763)
- Ethanol + a ubiquinone <=> Acetaldehyde + a ubiquinol (rxn49773)
- O2 + Nitroethane + FMNH2 => H2O + FMN + Acetaldehyde + Nitrite (rxn49774)
- O2 + Nitroethane <=> H+ + Acetaldehyde + Nitrite + chemical entity (rxn49843)
- H2O + sepiapterin => H+ + Acetaldehyde + 6-Carboxy-5,6,7,8-tetrahydropterin (rxn50054)
- Ethanol + Sulfur-Acceptors <=> 2 H+ + Acetaldehyde + Donor-H2 (rxn50209)
- O2 + guaethol + reduced [NADH--hemoprotein reductase] <=> H2O + H+ + Acetaldehyde + Catechol + oxidized [NADH--hemoprotein reductase] (rxn54289)
- O2 + Isoeugenol => Acetaldehyde + Vanillin (rxn54400)
- Isethionate => Acetaldehyde + Sulfite (rxn54875)
- 5-deoxy-D-ribulose 1-phosphate <=> Acetaldehyde + Glycerone-phosphate (rxn55023)
- Ethanol + 2 Fe(III)-[cytochrome c] <=> 2 H+ + Acetaldehyde + 2 Fe(II)-[cytochrome c] (rxn55213)
- O2 + 2-Oxoglutarate + an N(1)-ethyl-2'-deoxyadenosine in single-stranded DNA <=> CO2 + Succinate + H+ + Acetaldehyde + a 2'-deoxyadenosine in single-stranded DNA (rxn56923)
- Ethanol + a mycofactocinone <=> Acetaldehyde + a mycofactocinol (rxn57390)
- ACTN + Pyruvate-dehydrogenase-lipoate <=> Acetaldehyde + Pyruvate-dehydrogenase-acetylDHlipoyl (rxn58310)
- 1,2-Ethanediol => H2O + Acetaldehyde (rxn60309)
Consumed in:
- NAD + CoA + Acetaldehyde <=> NADH + Acetyl-CoA + H+ (rxn00171, EC 1.2.1.10)
- H2O + NAD + Acetaldehyde => NADH + Acetate + 2 H+ (rxn00506, EC 1.2.1.3, 1.2.1.5)
- H2O + NADP + Acetaldehyde => NADPH + Acetate + 2 H+ (rxn00507, EC 1.2.1.3, 1.2.1.4)
- Pyruvate + Acetaldehyde <=> 4-Hydroxy-2-oxovalerate (rxn00540, EC 4.1.3.39)
- TPP + Acetaldehyde <=> 2-Hydroxyethyl-ThPP (rxn00544, EC 4.1.1.1)
- H2O2 + Acetaldehyde + Nitrite <=> H2O + O2 + Nitroethane (rxn00573, EC 1.7.3.1)
- H2O + Acetaldehyde + Pyrroloquinoline-quinone => Acetate + H+ + PQQH2 (rxn00749, EC 1.2.99.3)
- NH3 + Acetaldehyde + HCN => H2O + H+ + alpha-Aminopropiononitrile (rxn01024, EC 2.7.1.59, 4.2.1.66)
- Acetaldehyde => H2O + Ethyne (rxn03681, EC 4.2.1.112)
- Acetaldehyde + Aminoethanol => Diethanolamine (rxn03682, EC 4.3.3.-)
- H2O + Acetaldehyde + A <=> Acetate + AH2 (rxn05812, EC 1.2.99.6)
- 2 Acetaldehyde <=> ACTN (rxn13211)
- Pyruvate + H+ + Acetaldehyde <=> CO2 + ACTN (rxn13394)
- H2O + O2 + Acetaldehyde => H2O2 + Acetate + H+ (rxn19118, EC 1.2.3.1)
- H+ + Acetaldehyde + 4-hydroxy-5-methyl-3-2H-furanone => H2O + (2E)-2-ethylidene-4-hydroxy-5-methyl-3(2H)-furanone (rxn25665)
- Acetaldehyde => H2O2 + Ethanol (rxn31016)
- NAD + Acetaldehyde => NADH + Acetate (rxn31030)
- CO2 + Acetaldehyde => ADP + Pyruvate (rxn31646, EC 4.1.1.1)
- CO2 + Acetaldehyde => ADP + 3-Oxopropanoate (rxn31722, EC 4.1.1.-)
- Acetaldehyde + (CH3)3N => Choline (rxn40127, EC 4.3.99.4)
- H2O + Acetaldehyde + 2 Oxidized-ferredoxins <=> Acetate + 3 H+ + 2 Reduced-ferredoxins (rxn57690)
- H+ + Acetaldehyde + 2-Oxobutyrate <=> H2O + sotolon (rxn60664)